Ankrah2021 - Genome scale metabolic model of Drosophila gut microbe Lactobacillus plantarum (BioModels MODEL2002040006): Isoleucine biosynthesis
Organism: Lactiplantibacillus plantarum
3 reactions and 3 genes.

reaction | equation | compartment | EC | gene rule | PMID
L-threonine deaminase | L-Threonine -> 2-Oxobutanoate + Ammonium | cytoplasm | 4.3.1.19 | non-geneassociatedreaction | -
2-aceto-2-hydroxybutanoate synthase | 2-Oxobutanoate + H+ + Pyruvate -> (S)-2-Aceto-2-hydroxybutanoate + CO2 | cytoplasm | 2.2.1.6 | LpDm1_0435 | -
Isoleucine transaminase | (S)-3-Methyl-2-oxopentanoate + L-Glutamate <-> 2-Oxoglutarate + L-Isoleucine | cytoplasm | 2.6.1.42 | LpDm1_1319 | -

Genes: non-geneassociatedreaction, LpDm1_0435, LpDm1_1319